NMU1 receptor
Class: G protein-coupled receptor
Family: Neuromedin U receptors
Genes: human NMUR1; mouse Nmur1; rat Nmur1

Ligands:
Endogenous: neuromedin S-33 [NMS] (agonist; pIC50 10.0; human; PMID 15635449)
Endogenous: neuromedin S-33 [NMS] (agonist, full agonist; pEC50 10.2; human; PMID 15635449)
Endogenous: neuromedin U-25 [NMU] (agonist; pKi 9.5; human; PMID 15292653)
Endogenous: neuromedin U-25 [NMU] (agonist, full agonist; pEC50 8.4-9.4; human; PMID 10894543, 10899166, 15292653, 15331768)
CPN-223 (agonist, partial agonist; pEC50 8.5; human; PMID 32721452)
CPN-267 (agonist, selective; pEC50 9.6; human; PMID 28548497)
HAS-NMU (agonist, full agonist; pEC50 8.5-9.0; human; PMID 24222478)
NM4-C16 (agonist, full agonist; pEC50 6.3; human; PMID 26204509)
PEG40-NMU (agonist, full agonist; pEC50 7.0-8.0; human; PMID 22771182)
[125I]neuromedin U-23 (rat) (agonist; pKd 9.1-9.5; human; PMID 10894543, 10899166)
[125I]neuromedin U-25 (human) (agonist; pKd 9.9-10.1; human; PMID 15292653, 15331768)
[125I]neuromedin U-8 (pig) (agonist; pKd 8.6; human; PMID 10899166)
compound 5d [PMID: 25815150] (agonist, full agonist; pEC50 10.1; human; PMID 25815150)
compound 8d [PMID: 24999562] (agonist, full agonist; pEC50 8.0-9.0; human; PMID 24999562)
neuromedin U-23 [Nmu] (agonist; pKi 10.1; human; PMID 15292653)
neuromedin U-23 [Nmu] (agonist, full agonist; pEC50 8.7-9.1; human; PMID 10894543, 10899166, 15292653)
neuromedin U-25 [NMU] (agonist; pKi 9.6; human; PMID 15292653)
neuromedin U-25 [NMU] (agonist, full agonist; pEC50 8.3-8.9; human; PMID 10894543, 10899166, 15292653)
neuromedin U-8 [NMU] (agonist; pKi 8.8; human; PMID 15292653)
neuromedin U-8 [NMU] (agonist; pKi 8.5; human; PMID 15292653)
neuromedin U-8 [NMU] (agonist, full agonist; pEC50 9.0-10.0; human; PMID 10894543, 10899166, 15292653)